Equation: 1,4-diguanidinobutane + H2O = agmatine + urea
Left side:
- 1,4-diguanidinobutane [1,4-diguanidiniumylbutane]: CHEBI:57848; formula C6H18N6, charge 2; SMILES NC(=[NH2+])NCCCCNC(N)=[NH2+]
- H2O [water]: CHEBI:15377; formula H2O, charge 0; SMILES O
Right side:
- agmatine [agmatinium(2+)]: CHEBI:58145; formula C5H16N4, charge 2; SMILES NC(=[NH2+])NCCCC[NH3+]
- urea: CHEBI:16199; formula CH4N2O, charge 0; SMILES NC(N)=O
Reaction SMILES (left to right): NC(=[NH2+])NCCCCNC(N)=[NH2+].[H]O[H]>>NC(=[NH2+])NCCCC[NH3+].NC(N)=O
Status: approved, chemically balanced.

Enzyme classification: EC 3.5.3.20, diguanidinobutanase
Gene Ontology function: GO:0047854 diguanidinobutanase activity
Cross-references: MetaCyc DIGUANIDINOBUTANASE-RXN; KEGG R01418
Comment: Published in: Yorifuji, T., Kaneoke, M., Shimizu, E., Shiota, K. and Matsuo, R. Degradation of alpha,omega-diguanidinoalkanes and a novel enzyme, diguanidinobutane amidohydrolase, in Pseudomonas putida. Agric. Biol. Chem. 53 (1989) 3003–3009.
Rhea entry RHEA:13597.
